Regulon: HspR regulon
Organism: Corynebacterium urealyticum DSM 7109
Source: RegPrecise 3
Regulator type: Transcription factor
Regulation mode: repressor
Size: 3 genes in 2 operons
Method: comparative genomics reconstruction; positions are relative to the first gene's start codon
Biological process: Heat shock response
Effector: Heat shock
Regulator family: MerR
Regulator locus tag: cur_1810
Regulog: HspR - Corynebacteriaceae

Regulated operons:
Operon clpB
  Sites: TTGAGTGGAATAGACTCAA at -95 (score 6.7); TTGAGTCTAGTGAACTCAA at -65 (score 4.8)
  clpB (cur_1804): ATP-dependent chaperone ClpB
Operon dnaJ-hspR
  Site: TTCAGCGCGGTAGACTCAA at -116 (score 4.8)
  dnaJ (cur_1811): Chaperone protein DnaJ
  hspR (cur_1810): Heat shock response transcriptional regulator HspR, MerR family
